Reaction: beta-D-ribosylnicotinate + phosphate = beta-nicotinamide D-ribonucleotide + H2O
Not balanced or not checked.
Compounds:
- beta-D-ribosylnicotinate (MNXM1102169; chebi:58527), C11H13NO6, charge 0, SMILES O=C([O-])C1=CC=C[N+]([C@@H]2O[C@H](CO)[C@@H](O)[C@H]2O)=C1
- phosphate (MNXM9; chebi:43474), HO4P, charge -2, SMILES [H]OP(=O)([O-])[O-]
- beta-nicotinamide D-ribonucleotide (MNXM355; chebi:14649), C11H14N2O8P, charge -1, SMILES NC(=O)C1=C[N+]([C@@H]2O[C@H](COP(=O)([O-])[O-])[C@@H](O)[C@H]2O)=CC=C1
- H2O (WATER; mnx:WATER), H2O, charge 0, SMILES [H]O[H]

The same reaction in each source database:
- BiGG: Phosphate + Nicotinate D-ribonucleoside = H+ + H2O H2O + NMN C11H14N2O8P

Names: NT5C 2

Source identifiers: BiGG NT5C_2
MetaNetX MNXR159805
